Organism: Homo sapiens

Ligands in cell-cell communication lists:
1. COPA (Coatomer subunit alpha): listed by Qiao 2014

Receptor: BCAP31
Protein name: B-cell receptor-associated protein 31